A KEGG ortholog group

## Pathways
- Salmonella infection (map05132)

## Functional classification
- Enzymes > 2. Transferases > 2.3  Acyltransferases > 2.3.2  Aminoacyltransferases > 2.3.2.27  RING-type E3 ubiquitin transferase

This ortholog is E3 ubiquitin-protein ligase SlrP.
KEGG ortholog K23946
Symbol: slrP
EC: 2.3.2.27

## Cross-references
- COG: COG4886

## References
- Zouhir S et al. The structure of the Slrp-Trx1 complex sheds light on the autoinhibition mechanism of the type III secretion system effectors of the NEL family. Biochem J 464:135-44 (2014) PMID:25184225
